Chorismate biosynthesis in Pseudomonas savastanoi pv. phaseolicola (strain 1448A / Race 6) (Pseudomonas syringae pv. phaseolicola (strain 1448A / Race 6))

Class: Metabolic intermediate biosynthesis

Sub-pathway: chorismate from D-erythrose 4-phosphate and phosphoenolpyruvate
Step 2 of 7: 3-dehydroquinate synthase, gene aroB (PSPPH_0396), UniProt Q48PH0, EC 4.2.3.4
  7-phospho-2-dehydro-3-deoxy-D-arabino-heptonate = 3-dehydroquinate + phosphate [RHEA:21968]
  Cofactors: Co(2+), Zn(2+), NAD(+)
  Location: Cytoplasm
  Function: Catalyzes the conversion of 3-deoxy-D-arabino-heptulosonate 7-phosphate (DAHP) to dehydroquinate (DHQ).
  Evidence for the pathway: by sequence model
Step 3 of 7: 3-dehydroquinate dehydratase, gene aroQ (PSPPH_4442), UniProt Q48DI3, EC 4.2.1.10
  3-dehydroquinate = 3-dehydroshikimate + H2O [RHEA:21096]
  Evidence for the pathway: by sequence model
Step 5 of 7: Shikimate kinase, gene aroK (PSPPH_0395), UniProt Q48PH1, EC 2.7.1.71
  shikimate + ATP = 3-phosphoshikimate + ADP + H(+) [RHEA:13121]
  Cofactors: Mg(2+)
  Location: Cytoplasm
  Evidence for the pathway: by sequence model
Step 6 of 7: 3-phosphoshikimate 1-carboxyvinyltransferase, gene aroA (PSPPH_0925), UniProt Q48N21, EC 2.5.1.19
  3-phosphoshikimate + phosphoenolpyruvate => 5-O-(1-carboxyvinyl)-3-phosphoshikimate + phosphate [RHEA:21256]
  Location: Cytoplasm
  Evidence for the pathway: by sequence model
Step 7 of 7: Chorismate synthase, gene aroC (PSPPH_1812), UniProt Q48KN0, EC 4.2.3.5
  5-O-(1-carboxyvinyl)-3-phosphoshikimate = chorismate + phosphate [RHEA:21020]
  Cofactors: FMNH2
  Evidence for the pathway: by sequence model
